cellulose 1,4-beta-cellobiosidase (reducing end)
EC 3.2.1.176
Class: Hydrolases > Glycosylases > Glycosidases, i.e. enzymes that hydrolyse O- and S-glycosyl compounds
Systematic name: 4-beta-D-glucan cellobiohydrolase (reducing end)
Also called: CelS; CelSS; endoglucanase SS; cellulase SS; cellobiohydrolase CelS; Cel48A

Reaction:
* Hydrolysis of (1->4)-beta-D-glucosidic linkages in cellulose and similar substrates, releasing cellobiose from the reducing ends of the chains.

Comment:
* Some exocellulases, most of which belong to the glycoside hydrolase family 48 (GH48, formerly known as cellulase family L), act at the reducing ends of cellulose and similar substrates. The CelS enzyme from Clostridium thermocellum is the most abundant subunit of the cellulosome formed by the organism. It liberates cellobiose units from the reducing end by hydrolysis of the glycosidic bond, employing an inverting reaction mechanism [2]. Different from EC 3.2.1.91, which attacks cellulose from the non-reducing end.

Orthologs:
* cellulose 1,4-beta-cellobiosidase (celS, K20829)

History:
* EC 3.2.1.176 created 2011

References:
* Barr BK et al. Identification of two functionally different classes of exocellulases. Biochemistry 35:586-92 (1996) PMID:8555231
* Saharay M et al. Catalytic mechanism of cellulose degradation by a cellobiohydrolase, CelS. PLoS One 5:e12947 (2010) PMID:20967294
